Relations of Homo sapiens RPIA in Comparative Toxicogenomics Database, through Pathway Commons
Gene-to-gene relations here were derived automatically, often by joining two papers through a shared chemical. They need not mean that one gene acts on the other.

RPIA has its expression controlled by INS [PMID 28628672].
RPIA has its state changed by OGA.
RPIA is affected by 17beta-estradiol [PMID 31614463]; 2,3,7,8-tetrachlorodibenzodioxine [PMID 19684285, 20106945]; 2-methylcholine [PMID 21179406]; 2-palmitoylglycerol [PMID 37199045]; 3-isobutyl-1-methyl-7H-xanthine [PMID 28628672]; 4,4'-sulfonyldiphenol [PMID 31601247]; Aflatoxin B2 alpha [PMID 30157460]; CGP 52608 [PMID 28238834]; FR900359 [PMID 37730182]; Lactic Acid [PMID 30851411]; N(alpha)-methyl-L-tryptophan [PMID 31054353]; Rosiglitazone [PMID 16982809]; Zinc deficiency [PMID 15984569]; aristolochic acid A [PMID 33212167]; bisphenol F [PMID 28628672]; calcitriol [PMID 21592394]; cobalt dichloride [PMID 19320972]; dexamethasone [PMID 28628672]; disodium selenite [PMID 18175754]; enzyme inhibitor [PMID 23301498]; hydrogen peroxide [PMID 20044591]; indometacin [PMID 28628672]; ivermectin [PMID 32959892]; methyl methanesulfonate [PMID 23649840]; phenobarbital [PMID 19159669].
RPIA is affected by piroxicam [PMID 21858171]; sodium arsenite [PMID 28589171]; sunitinib [PMID 31533062]; temozolomide [PMID 31758290]; testosterone [PMID 21592394, 33359661]; valproic acid [PMID 29154799].
RPIA is in a complex with RORA.